3-iodo-2-propynylbutylcarbamate
Homo sapiens, Comparative Toxicogenomics Database, MeSH C106572

3-iodo-2-propynylbutylcarbamate affects the activity of protein:
- TP53 (PMID 35435491)

Interactions in context:
- 3-iodo-2-propynylbutylcarbamate inhibits the reaction [[6-fluorotestosterone co-treated with Norgestrel] binds to and results in increased activity of AR protein] (PMID 33049310)
- 3-iodo-2-propynylbutylcarbamate binds to and results in decreased activity of ESR1 protein (PMID 33049310)
- 3-iodo-2-propynylbutylcarbamate binds to and results in increased activity of NR1I2 protein (PMID 33049310)
- 3-iodo-2-propynylbutylcarbamate binds to and results in increased activity of PPARG protein (PMID 33049310)
- 3-iodo-2-propynylbutylcarbamate binds to and results in increased activity of THRA protein (PMID 33049310)

Effects on cell and tissue processes:
- 3-iodo-2-propynylbutylcarbamate results in decreased cell population proliferation, in Spleen, Lymphocytes, Cell Line (PMID 19591892)
- 3-iodo-2-propynylbutylcarbamate results in decreased cell population proliferation, in Hep G2 Cells (PMID 19591892)
- 3-iodo-2-propynylbutylcarbamate results in increased cellular response to DNA damage stimulus, in Spleen, Lymphocytes, Cell Line (PMID 19591892)
- 3-iodo-2-propynylbutylcarbamate results in increased cellular response to DNA damage stimulus, in Hep G2 Cells (PMID 19591892)
